Pathway figure: Ablation of intramembrane cleavage of AXL-FL elevates drug resistance in HCC827 cells
Paper: Regulated intramembrane proteolysis of the AXL receptor kinase generates an intracellular domain that localizes in the nucleus of cancer cells. Yinzhong Lu, et al. FASEB J. 2017 Apr;31(4):1382-1397. PMC5349800, F7
Text mining of the figure suggests these Homo sapiens genes: ADAM10, AXL, NFIC

Caption: Ablation of intramembrane cleavage of AXL-FL elevates drug resistance in HCC827 cells. A) Blockage of AXL cleavage mediated by γ-secretase promotes erlotinib chemoresistance in HCC827 cells. HCC827 cells stably expressing WT AXL-FL (AXL-WT) or the γ-secretase–uncleavable AXL mutant (AXL-InsR), or transfected with the empty vector (EV), were incubated for 72 h with the indicated concentrations of erlotinib, and the cell number was measured by using the CellTiter96 Aqueous One Solution Cell Proliferation Assay. Experiments were independently repeated 2× in sextuples, and 1 representative result is shown. Means at each concentration are given as percentage of the DMSO control. Data are presented as means ± sem (n = 6). Statistical analyses were performed by 2-way ANOVA with Bonferroni post-tests. The significance of AXL-InsR compared with AXL-WT is indicated above the red line, whereas the comparison with EV is indicated below the black line, and the significance of AXL-WT and EV is above the green line. *P < 0.05, **P < 0.01, ***P < 0.001, ****P < 0.0001. B) Model for the successive proteolytic processing of AXL by α- and γ-secretases. AXL RTK is sequentially cleaved by α-secretase (1) and γ-secretase (2). Next, AXL-ICD, the cleavage product of the γ-secretase–dependent regulated intramembrane proteolysis, translocates into the nucleus via an NLS (3). By interacting with yet unknown intranuclear binding partners (4), AXL-ICD potentially modulates the expression of genes (for example, NF-κB–dependent genes) implicated in TAM-dependent signaling pathways. In addition, AXL-FL could be processed via the ubiquitin-proteasome proteolytic pathway (), inhibition of which could accelerate the secretases mediated proteolytic pathway of AXL (1, 2). Ns, no significance.
